MNXR200660: fatty acid kinase

Reaction: a monounsaturated fatty acid (MNXM1136473) + ATP (MNXM3) = a monounsaturated acyl phosphate (MNXM1562999) + ADP (MNXM40333)
Not balanced or not checked.
EC numbers: 2.7.2.18 (fatty acid kinase)

The same reaction in each source database:
- MetaCyc RXN2PN2-4: ATP + a monounsaturated fatty acid => ADP + a monounsaturated acyl phosphate
